Silicon Dioxide (part 1 of 4)
Homo sapiens, Comparative Toxicogenomics Database, MeSH D012822

Silicon Dioxide analog results in decreased expression of mRNA:
- AAMDC, AASS, LMTK1, ABCA2, ABCB5, ABCB6, ABCC3, ABCC6, ABCC8, ABCG1, ABHD1, ACADS, ACBD4, ACBD5, ACIN1, ACKR2, ACKR3, ACMSD, ACRV1, ACSF2, ACSM3, ACSS3, ACTA2, ACTG2, ACVRL1, ACY3, ADAMTS13, ADAMTSL1, ADAMTSL4, ADCY1, ADCY5, ADCY9, ADD3, ADGRD1, ADGRG1, ADGRL3, ADGRV1, ADH1A, ADH1C, ADH4, ADH6, ADRA2A, ADSS1, AGFG2, AGMO, AGPAT4, AGR2, AGR3, AGRN, AGT, AGTR1, AHCYL2, AHSG, AICDA, AIG1, AK3, AK4, AK7, AK8, AK9, AKAP19, AKR1B10, AKR1C1, AKR1C3, AKR1C4, ALB, ALDH1A2, ALDH1L1, ALDH2, ALDH3B1, ALDH6A1, ALDOB, ALOX5, AMBP, ANGPT1, ANK3, ANKH, ANKRA2, ANKRD30A, ANKRD34A, ANKS4B, ANKZF1, ANXA13, ANXA4, ANXA9, AP2A1, APH1B, APLP1, APOBEC3D, APOBEC3H, APOBR, APOD, APOH, APOM, APPBP2, AQP11, AQP3, AQP6, AQP7P1, AR, ARAP3, ARB2A, ARFGAP3, ARFGEF3, ARG2, ARHGAP18, ARHGAP25, ARHGAP42, ARHGEF35, ARHGEF37, ARHGEF5, ARID5B, ARL15, ARL3, ARMC12, ARPIN, ARRB1, ARRDC4, ARSD, ARSL, ARX, AS3MT, ASCL2, ASGR1, ASGR2, ASIC3, ASL, ASPM, ASRGL1, ASS1, ATOH8, ATOSA, ATP1B1, ATP2A1, ATP2A3, ATP2B4, ATP2C2, ATP6AP2, ATP6V1G2, ATP7A, ATP8B3, ATP8B4, ATXN1, AUH, B3GALT4, B3GNT3, BAIAP3, BAMBI, BANK1, BBC3 (PMID 25895662)
- BBLN, BCAS1, BCHE, BCKDHB, BCL11B, BCL2L10, BCL2L11, BCL3, BCL6, BCO1, BDH2, BDKRB1, BDKRB2, BEND5, BEND6, BEST1, BIN2, BKGD, BLVRA, BMF, BMP4, BMP6, BMP7, BNIP3L, BPIFB1, BRWD3, BSG, BTBD16, BTG1, BTN3A1, C11orf71, C14orf132, C14orf93, C15orf62, C17orf67, C1orf115, C1orf116, C1orf167, C1QTNF1, C1QTNF6, C1R, C1RL, C1S, C3, C3AR1, C4BPA, C4orf33, C5, C5AR1, C6, C6orf15, CA11, CA12, CA13, CA2, CA9, CABCOCO1, CABP1, CACNA1D, CACNA1G, CACNA1I, CACNA2D2, CACNG2, CACNG6, CALCOCO1, CALCR, CAMK2D, CAMK2N1, CAMSAP3, CAPS, CAPS2, CARD6, CARMIL1, CASC15, CASP4, CASP5, CASS4, CAST, CASTOR3P, CATSPERB, CBLN2, CBR3, CBX1, CBX5, CBY2, CCDC136, CCDC180, CCDC184, CCDC3, CCDC34, CCDC42, CCDC62, CCDC69, CCDC8, CCDC80, CCDC81, CCDC85A, CCL7, CCND3, CCNG2, CCPG1, CCR7, CCT6B, CD19, CD302, CD38, CD40, CD72, CD82, CD99L2, CDC14B, CDC40, CDCA3, CDH1, CDH10, CDH16, CDH17, CDH19, CDH23, CDH6, CDK18, CDKN1C, CDKN3, CDNF, CDS1, CEACAM1, CEACAM3, CEACAM5, CEACAM6, CEACAM7, CEBPA, CELF5, CELSR2, CENPF, CENPT, CEP44, CERS4, CFAP157, CFAP47, CFAP74, CFB, CFD, CFH, CFHR3, CFHR4, CFI, CFTR, CGNL1, CHCT1, CHEK2 (PMID 25895662)
- CHGB, RHOV, CHRDL2, CHRND, CHST6, CIB4, CIDEB, CILK1, CIMAP1D, CIMIP2C, CIMIP6, CKB, CKMT1A, CLDN7, CLDND2, CLIP2, CLMN, CLYBL, CNNM2, CNR1, CNTN1, CNTNAP3, COL10A1, COL20A1, COL21A1, COL24A1, COL4A3, COL4A5, COL9A3, CORO1B, CORO2A, CPD, CPE, CPLX2, CPN1, CPNE4, CPNE5, CPQ, CRELD1, CRIP2, CRIP3, CRYL1, CRYM, CSHL1, CST1, CST2, CSTA, CSTF3, CTBS, CTDSP2, CTH, CTNNBIP1, CTSF, CTSS, CTTNBP2, CUTALP, CX3CR1, CXCL12, CXXC5, CYB5D2, CYP26B1, CYP2C8, CYP2C9, CYP2S1, CYP3A5, CYP3A7, CYP4F11, CYP4F12, CYP4F2, CYP4F8, CYTIP, DAB2IP, DACT1, DACT2, DACT3, DAND5, DBP, DCAF11, DCST1, DDC, DDIT4L, DEFB1, DENND1C, DENND2D, DENND4A, DEPTOR, DHFR, DHRS12, DHRS3, DHRSX, DICER1-AS1, DIO2, DIP2C, DIRAS3, DISP1, DKK1, DKK3, DKKL1, DLG3, DLGAP5, DMBX1, DMD, DMRTC1, DMTN, DNAH1, DNAH11, DNAH5, DNAI3, DNAI7, DNAJB5, DNAJC22, DNAJC28, DNM2, DNM3, DOCK11, DOK1, DOK4, DPEP1, DPPA2, DRC12, DRC7, DSC2, DSCAML1, DSCR8, DSP, DST, DTX4, DUSP13B, DUSP26, DYNC2I1, DYNLRB2, DYNLT2B, DYRK1B, ECEL1, EDAR, EDN1, EDN3, EDNRA, EFCAB11, EFCAB6, EFHD1, EFNA1, EFNB3, EGR1, EGR2, EHF, EHHADH, ELANE, ELF3, ELL2 (PMID 25895662)
- ELMO1, ELOA3P, ELOVL3, EMD, EMID1, EML2, EML4, EMP2, EN2, ENDOV, ENPP1, ENTREP2, EPB41L4A, EPB41L4A-DT, EPB41L5, EPCAM, EPHB3, EPHB6, EPHX1, EPHX2, EPS8, ERBB2, ERBB3, ERI2, ERMP1, ETV1, EXD3, EXOC6, EXPH5, EXTL1, F10, F11R, F2, F7, FAAH2, FADS2, FAM110C, FAM117A, FAM149A, FAM153A, FAM162B, FAM163A, FAM167A, FAM174B, FAM218A, FAM234A, FAM47E, SACK1A, FAM8A1, FAM9C, FANK1, FAR2, FARP2, FAT3, FAXDC2, FBLN1, FBLN2, FBLN5, FBRSL1, FBXL14, FBXO15, FBXO2, FBXO36, FBXW4, FCGBP, FCGR2B, FCGRT, FCRL5, FER1L4, FEZ1, FFAR4, FGA, FGB, FGD4, FGFBP1, FGFR2, FGFR3, FGFR4, FGG, FGL1, FHAD1, FIBCD1, FILIP1, FKBP5, FLRT2, FMO4, FMO5, FMOD, FN1, FNDC4, FOLH1, FOLR1, FOS, FOXA1, FOXA2, FOXA3, FOXD2, FOXJ1, FOXO4, FOXP2, FOXP3, FOXR1, FRAS1, FRAT2, FRMD3, FRRS1, FSTL5, FUCA1, FURIN, FUT3, FXYD2, FXYD6, FZD5, FZD7, FZD8, G6PD, GAA, GAL3ST1, GALM, GALNT4, GAREM1, GARIN2, GARIN3, GARIN5A, GAS6, GATA6, GBA3, GBP2, GBP3, GCA, GCC2, GCHFR, GCLC, GDA, GDPD5, GGNBP1, GH2, GHDC, GIP, GJB1, GJB2, GLB1, GLI1, GLIPR1L2, GLP2R, GLS2, GLT8D2, GLUL, GLYAT, GMDS (PMID 25895662)
- GNA14, GNG2, GNG3, GOLGB1, GOLPH3L, GPBAR1, GPC6, GPER1, GPNMB, GPR132, GPR143, GPR146, GPR150, GPR155, GPR160, GPR20, GPR68, GPRIN3, GPX2, GRAMD4, GRB14, GRB7, GREM2, GRHL3, GRID1, GRIK2, GRIN2C, GRK4, GRPR, GRTP1, GSKIP, GSN, GSTA2, GSTA4, GSTA5, GSTM1, GSTM2, GSTM3, GSTM4, GTF2I, GTF2IRD2, GULP1, GYG2, H1-3, H1-4, H1-5, H19, H1-9P, H2AC16, H2AC17, H2AC6, H3C12, H3C7, H4C1, H4C11, H4C12, H4C16, H4C4, H4C6, H4C8, H4C9, H6PD, HABP2, HACD4, HAO1, HBB, HBD, HBP1, HDAC5, HDHD5-AS1, HEATR5A, HECA, HEPACAM, HES1, HES2, HEY1, HGD, HGSNAT, HHEX, HHIPL2, HILPDA, HIP1, HLA-DMA, HLA-DMB, HMGB3P1, HMGB3P22, HMGB3P24, HMGCL, HMGCLL1, HMGN3, HMGN5, HNF1A-AS1, HNF4A, HNF4G, HNMT, HOGA1, HOOK1, HOXB13, HOXB2, HOXB5, HOXB6, HOXD1, HOXD8, HP, HPD, HPX, HS3ST1, HS3ST3B1, HS6ST1, HSD17B1, HSPB9, HTATIP2, HTR3D, HTRA1, HTRA3, HYAL1, ID1, IDH1, IDH2, IDNK, IFI27, IFIT1, IFITM1, IFITM2, IFITM3, IFITM4P, IFT140, IGF2, IGFBP3, IGFBP5, IGIP, IGSF10, IGSF11, IL11RA, IL17B, IL18R1, IL1B, IL1R1, IL1R2, IL21, INCENP, ING4, INPP5D, INSIG2, INSL4, IRAK4, IRF2, IRF2BP2, IRF9, IRS2 (PMID 25895662)
- ISG20, ISL1, ITGA11, ITGAL, ITGB2, ITGB6, ITIH2, ITLN1, ITM2A, ITM2C, JAGN1, JAK3, JPH3, JUNB, JUP, KAZALD1, KBTBD3, KCND1, KCNE3, KCNJ11, KCNJ16, KCNJ2, KCNJ4, KCNJ8, KCNK3, KCNK5, KCNMB4, KCNN1, KCNN3, KCNQ1, KCNQ1DN, KCNS3, KCTD1, KCTD16, KDM7A, KIAA0513, KIF12, KIF13B, KIF19, KIF25, KIR2DL4, KIRREL2, KITLG, KLB, KLC4, KLF12, KLF13, KLF3-AS1, KLF8, KLF9, KLHDC2, KLHL24, KLK1, KLRC3, KLRC4, KLRG1, KNDC1, KNG1, KREMEN1, KRT20, KRT222, KRT4, KRT86, KRTAP4-1, KRTAP5-AS1, KSR1, LANCL1, LARGE1, LBH, LBP, LCN2, LDAF1, LDHD, LDLRAD1, LDLRAD4, LEFTY1, LEPR, LFNG, LGALS2, LGALS4, LGALS7, LGALS9, LGALS9C, LGMN, LGR6, LGSN, LHPP, LHX9, LIMA1, LIMCH1, LIN7A, LINC00261, LINC00482, LINC00526, LINC00623, LINC00965, LINC01556, LINC01559, LINC03040, LIPC, LIX1, LLGL2, LMF1, LMNB1, LOX, LOXL4, LPAL2, LPAR5, LPAR6, LPCAT2, PLPPR1, LRG1, LRGUK, LRIG1, LRMDA, LRP10, LRP11, LRRC19, LRRC32, LRRC36, LRRC4B, LRRC4C, LRRC56, LRRTM3, LSAMP, LSP1, LTBP1, LUM, LYNX1, LYPD3, LYPD6, LYRM9, MACROD2, MADCAM1, MAGED1, MAGED2, MAGED4B, MAGI1, MAL2, MAN1C1, MANSC1, MAOB, MAP2K6, MAP3K20, MAP3K7CL, MAP6, MAPK10, MARCKS, MARVELD2, MARVELD3 (PMID 25895662)
- MAST3, MAST4, MAT1A, MATN2, MATN3, MBL1P, MBOAT1, MCF2L, MCF2L-AS1, MCU, MDGA1, MDK, MED18, MEGF9, MEIG1, MEIS2, MEIS3, MFAP2, MFAP4, MGAM, MGAT3, MGST2, MIA2, MICU1, MINK1, MIR924HG, MIR99AHG, MLXIPL, MMD, MMP11, MMP7, MMUT, MNS1, MORN5, MOSPD3, MPC2, MPZL3, MR1, MRAP2, MROH7, MROH8, MSMB, MSRB2, MST1, MT1E, MT1F, MT4, MTSS1, MTUS1, MUC1, MUC12, MUC13, MUC5B, MXD4, MYCBP, MYH2, MYO18A, MYO1A, MYO1D, MYRF, MZB1, NAPA, NAV1, NAV2, NBEA, NCALD, NCKAP5, MT-ND2, MT-ND5, NDST4, NEB, NEBL-AS1, NECAB2, NEDD4L, NEDD9, NEFH, NEU4, NEURL1B, NFATC1, NFE2, NFIA, NFIL3, NHERF2, NHERF4, NIM1K, NIPAL3, NIPSNAP3B, NKD1, NKX3-2, NLGN4Y, NLRP6, NMNAT2, NMRK1, NMU, NOL4L, NOSTRIN, NOVA1, NOX1, NOX3, NOXA1, NPEPL1, NPNT, NPY1R, NPY2R, NR0B2, NR1H4, NR2F1-AS1, NR2F2, NR2F2-AS1, NR4A2, NR4A3, NREP, NRG4, NRGN, NRTN, NSD2, NSUN7, NTF4, NTN1, NTN5, NTNG2, NTS, NUCB1, NYNRIN, OBSCN-AS1, OBSL1, OCA2, OCEL1, OLFM1, OLFM2, OLFML2A, ONECUT1, OPN3, OPRL1, OR2A9P, OR51E1, ORAI3, ORM2, OSBPL5, OSR2, OTOP3, OTX1, OVGP1, OVOL2, OXR1, P2RY6, P4HA3, P4HTM, PABPC4L, PACSIN1 (PMID 25895662)
- PAEP, PAGE2B, PAIP2B, PALMD, PAOX, PAPSS2, PARM1, PARP8, PARP9, PATJ, PAX8-AS1, PBLD, PBXIP1, PCCA, PCDH9, PCDHB9, PCK1, PCLAF, PCSK1, PCSK5, PCSK6, PCSK9, PCYOX1L, PDE11A, PDE1A, PDE1C, PDE3A, PDE6C, PDE9A, PDGFC, PDGFD, PDGFRA, PDK1, PDK2, PDK3, PDLIM5, PDZK1, PELI2, PER2, PERM1, PEX11G, PF4, PFKL, PFN3, PGCKA1, PGD, PGK1, PGM5, PHEX, PHLDB1, PIANP, PIERCE2, PIEZO2, PIF1, PIGS, PIGZ, PIK3IP1, PINK1, PIP, PIP5K1C, PIWIL4, PKD1L1-AS1, PKD2L1, PKDCC, PLA1A, PLA2G10, PLA2G4A, PLA2R1, PLAAT4, PLCB1, PLCD1, PLCD4, PLCH1, PLCXD3, PLD5, PLEKHA4, PLEKHA6, PLEKHH2, PLGLB1, PLLP, PLPP7, PLPPR3, PLS1, PLSCR4, PLXNA2, PLXNB1, PMCH, PMEL, PML, PMM1, PNPLA2, PNPLA8, PNRC1, POC1B, POF1B, POLN, POLR3GL, POU1F1, POU2AF3, PLPP1, PPARA, PPARGC1A, PPFIA4, PPFIBP2, PPL, PPM1M, PPM1N, PPP1R14D, PPP1R1A, PPP1R1C, PPP1R3B, PPP1R3C, PRDM10-DT, PRICKLE2, PRKCD, PRKD1, PROC, PRODH2, PROS1, PRR15L, PRR5L, PRRG4, PRSS16, PRSS2, PRSS23, PRSS27, PRSS3, PRSS35, PRSS37, PRTN3, PRY2, PSD4, PSG11, PSME1, PSMG3-AS1, PSORS1C1, PTCH1, PTCH2, PTGDR2, PTGER2, PTGR1, PTGR2, PTP4A3, PTPN6, PTPRB, PTPRC, PTPRK, PTPRU, PYGM, PYROXD2 (PMID 25895662)
- QPRT, R3HDML, RAB11FIP4, RAB17, RAB20, RAB27A, RAB31, RAB33A, RAB37, RAB38, RAB39A, RAB40B, RAB43, RAB4B, RAB6B, RAB7B, RAB9B, RAET1E, RAG1, RALGPS1, RALYL, RAP1GAP, RAP1GAP2, RAPH1, RARRES1, RARRES2, RASAL1, RASD1, RASGRF1, RASGRP2, RASGRP3, RASSF4, RASSF5, RASSF7, RASSF9, RAVER1, RBM47, RBMY2EP, RBP4, RCN3, RDH10, RDH5, RDM1, RECK, RERG, RETREG1, RFX2, RGCC, RGMA, RGS8, RHBDL2, RHOU, RIC1, RIMKLA, RIMS3, RLN1, RLN2, RNASE1, RNASE4, RNASEL, RND1, RNF103, RNF112, RNF144B, RNF150, RNF17, RNF19A, RNF5, RPGRIP1, RPH3AL, RPS6KA3, RRAGB, RRBP1, RSPH14, RSPH4A, RSPH6A, RSPH9, RTKN2, RTN2, RTN4RL1, RYR1, S100A1, S100P, SALL2, SAMD13, SAMD9L, SAMTOR, SARM1, SAXO4, SBSPON, SCARA5, SCD5, SCGN, SCIN, SCN1B, SCN4B, SCN9A, SCNN1A, SCUBE2, SDC3, SDK2, SEC16B, SEC62, SEL1L, SEL1L3, SELENBP1, SELENOP, SEMA3B, SEMA4B, SEMA4F, SEMA4G, SEMA5B, SEPTIN7, SERGEF, SERINC2, SERINC5, SERPINA1, SERPINA10, SERPINA3, SERPINA5, SERPINA6, SERPINB1, SERPINB3, SERPINB4, SERPINF1, SERPINF2, SERPINI1, SETBP1, SEZ6L2, SFTPC, SFTPD, SGCA, SGPP2, SH3BGRL, SH3BGRL2, SH3PXD2A, SHANK2, SHC2, SHD, SHF, SHH, SHLD1, SHROOM2, SIAE, SIDT1, SIGLECL1, SIM2, SIRT4, SKAP1, SLC12A2 (PMID 25895662)
- SLC12A5, SLC16A10, SLC16A3, SLC16A7, SLC17A1, SLC17A3, SLC1A1, SLC1A7, SLC22A15, SLC22A17, SLC22A3, SLC23A1, SLC23A2, SLC25A23, SLC25A29, SLC25A42, SLC26A9, SLC27A1, SLC29A4, SLC2A14, SLC2A4, SLC2A9, SLC30A3, SLC38A11, SLC38A9, SLC39A11, SLC3A1, SLC40A1, SLC41A2, SLC44A1, SLC44A2, SLC44A3, SLC45A1, SLC46A3, SLC47A2, SLC4A1, SLC4A4, SLC51B, SLC52A3, SLC5A10, SLC5A11, SLC60A1, SLC66A3, SLC67A1, SLC6A12, SLC6A16, SLC7A7, SLC8A3, SLC9A9, SLCO1B1, SLITRK5, SLITRK6, SLN, SLPI, SMAD5-AS1, SMARCA1, SMARCA2, SMIM10L2B, SMIM14, SMIM24, SMLR1, SMOC1, SMOC2, SMPD1, SMPDL3B, SNAI3-AS1, SNTB1, SORBS2, SORT1, SOWAHA, SOWAHD, SOX17, SOX2, SOX21, SOX9-AS1, SP5, SPACA6, SPACA9, SPAG4, SPATA13, SPATA17, SPATA6L, SPC24, SPDEF, SPDYE3, SPESP1, SPINT1, SPMIP6, SPON2, SPRY1, SPTB, SPTBN4, SPTLC3, SPTSSA, SPX, SREBF2, SRGAP3, SRPX2, SRRM3, SSBP2, SSH3, ST3GAL3, ST3GAL6, ST6GAL1, ST6GAL2, ST6GALNAC1, ST6GALNAC2, ST8SIA1, STAC2, STARD10, STAT4, STAU2, STEAP1, STEAP2, STING1, STK31, STK38, STOM, STON1, STS, STX17-DT, STX1B, STXBP5L, STYK1, SULF2, SULT2B1, SUN2, SUSD4, SUSD6, SVEP1, SVOPL, SYCE3, SYNDIG1, SYNGR1, SYNGR4, SYT1, SYT11, SYT13, SYT17, SYT3, SYTL4, TAC3, TAF3, TAFA2, TAFA5, TAS2R43, TAS2R46, TAS2R60, TBCK, TBX4 (PMID 25895662)
- TBXAS1, TCAF2, TCEA2, TCEAL7, TCF7L1, TCN1, TCN2, TCP10L3, TEAD3, TEF, TEKT4, TEKTIP1, TESMIN, TEX19, TEX38, TF, TFAP2D, TFCP2L1, TFF1, TFF3, THAP2, THBS3, THRA, THSD7A, TJP2, TJP3, TLE2, TLE5, TLE6, TLN1, TLR1, TLR3, TLR5, TLX2, TM4SF20, TM4SF5, TM7SF2, TMC4, TMC6, TMCC1, TMEFF2, TMEM102, TMEM105, TMEM106B, TMEM117, TMEM125, TMEM130, TMEM141, TMEM150C, TMEM178A, TMEM25, TMEM270, TMEM31, TMEM38A, TMEM45B, TMEM47, TMEM50B, TMEM61, TMEM74B, TMEM80, TMEM8B, TMEM92, TMPRSS15, TMSB15A, TMSB15B, TMT1A, TMT1B, TMTC2, TNFAIP6, TNFSF10, TNFSF11, TNFSF13, TNFSF14, TNFSF15, TNNC1, TNNI3K, TNS2, TNXB, TOB1, TOX3, TP53I11, TP53INP1, TP53TG1, TPCN1, TPD52L1, TPD52L3, TPGS1, TPH1, TPPP3, TPST1, TPTE2, TPTE2P5, TRAK1, TRANK1, TRAPPC6A, TRAPPC9, TRIM15, TRIM2, TRIM22, TRIM24, TRIM29, TRIM34, TRIM38, TRIM50, TRIM6, TRIQK, TRO, TRPM4, TRPM8, TRPV3, TRPV4, TSGA10, TSPAN11, TSPAN13, TSPAN31, TSPAN7, TSPAN8, TSPAN9, TST, TTC28, TTC33, TTC39A, TTC39B, TTLL6, TTTY3, TUBAL3, TUBB1, TXNDC16, TYMSOS, UBD, UBE2U, UGT1A6, UGT2B10, UGT2B11, UGT2B15, UHRF1, UNC13B, UNC5CL, UPK1A, UPK1B, USH1C, USP20, USP30-AS1, USP53, VAC14, VAMP1, VAMP8, VASH2, VASN, VAV3 (PMID 25895662)
- VCAN, VEPH1, VGLL3, VIL1, VILL, VIT, VMO1, VPS13D, VPS9D1, VSIG1, VSTM2L, VTCN1, VTN, VWA1, WBP1, WDFY3, WDR33, WFDC2, WFDC5, WIPF1, WNK4, WNT3A, WNT5B, WNT6, XBP1, XKRX, YBX2, YPEL1, YPEL2, YPEL3, YPEL5, ZBTB46, ZC3H6, ZCCHC24, ZFP36, ZFP36L2, ZFP57, ZFYVE28, ZG16B, ZMAT1, ZMAT4, ZMYND12, ZNF107, ZNF148, ZNF154, ZNF160, ZNF395, ZNF425, ZNF431, ZNF436-AS1, ZNF596, ZNF606, ZNF608, ZNF630, ZNF660, ZNF69, ZNF804A, ZNF827, ZNF829, ZNF862, ZNF92, ZNRF3, ZP1, ZSWIM5 (PMID 25895662)
- A1CF, ACAT2, ACBD7, ACSM2A, ACVR1C, ADTRP, AGBL1, AGBL4, AGMAT, ALDH3A1, ALPK1, ANKK1, ANLN, ANXA7, AOX1, APOC1, ARHGAP11A, ARHGAP24, ARHGEF26-AS1, ARHGEF39, ATAD2, ATP6V0D2, ATP8A2, AURKB, BHMT2, BPNT1, BRIP1, C16orf89, C6orf132, CATSPER2, CCDC190, CCDC196, CCNA2, CCND1, CCR1, CD86, CDC6, CDCA7, CDCP1, CDH18, CDH4, CDK1, CHRM3, CLIC3, CLSPN, MT-CO1, CPA4, CRISPLD2, CRYAB, CSTF2T, CXXC4, CYP1A2, DAW1, DBIL5P2, DEFB127, DHCR24, DIAPH3, DLX4, DOK6, DPY19L2P4, DRD5, DSC1, E2F1, E2F2, E2F8, EMX2, EOMES, ERC2-IT1, ERCC6L, ERVW-1, ESCO2, EXO1, FAM153B, FANCA, FCGR2A, FCRL4, FMN2, FMO2, GALNT12, GARIN1B, GDNF, GGT8P, GINS1, GINS2, GLI2, GLYATL1, GNL3L, GOLGA6L2, GOLGA8IP, GRHL2, GSDMC, GSTT4, GUSBP3, HAVCR2, HEPN1, HIPK3, HOXA13, HTR4, IGFBP6, IL2, IL22RA1, INE1, INHBB, INIP, KCNC1, KIAA0408, KIF1B, KIF24, KLC3, KLF2, KLRC1, KLRD1, KMT2A, KRT17, KSR2, LDHA, LEP, LINC00312, LINC00470, LINC00937, LINC01133, LINC02907, LINGO2, LY86-AS1, MACC1, MAGEA10, MCM10, MCM4, MGARP, MIAT, MT1B, MT1G, MT1H, MT1L, MT1M, MT1X, MT3, MTUS2, MYB, MYBL1, NCAPG, NEIL3, NEK2, NLRP12, NOL4, NOS1, NOTCH3, NRIP2, NRXN3, NTRK3 (PMID 23806026)
- NUF2, NYAP2, OIP5, OR4N4, ORC1, OSCAR, P2RX7, PABPC1L, PCK2, PCMTD2, PDE4C, PDE6B, PDE8B, PFKFB3, PHACTR1, PHGDH, PI16, PLCZ1, PLK4, PNLIPRP1, POM121L8P, PON3, POTEG, POTEM, PPDPFL, PPID, PRAMEF10, PRR15, PRSS38, PSAT1, PSPH, PTPRT, PTX3, PXN, R3HDM2, RABL3, RAD51AP1, RAD54L, RBFOX1, RERGL, RGS5, RGS7, RGSL1, RRM2, RTP1, SCN11A, SCRG1, SCRT2, SEC14L4, SEMA5A, SEPTIN14, SEZ6L, SHCBP1, SKA1, SKA3, SLC8A1, SND1-IT1, SNHG7, SNX29P2, SPC25, SPDYE8, SPMIP11, SRCIN1, STAMBPL1, STBD1, SULT1E1, SYNPO2, TCF19, TICRR, TK1, TMEM158, TMEM169, TMEM213, TMPRSS11B, TNFRSF11B, TNFSF18, TOM1L1, TP63, TPTE2P6, TRIP13, TSBP1, UBE2R2, UBE2T, UGT2B7, VEGFC, VHL, VLDLR-AS1, VSTM4, WNT5A, XIST, YIF1B, ZBTB20, ZC3H7B, ZNF563, ZNF568, ZWINT (PMID 23806026)

Silicon Dioxide analog results in increased expression of mRNA:
- ABCE1, ABHD3, ABL2, ABLIM3, ACSL4, ACSS2, ACTA1, ACTL8, ADAMTS16, ADCY4, ADD2, ADGRF4, ADI1, ADISSP, ADORA2A, ADRB2, AFAP1L1, AFMID, AHNAK, AHNAK2, AIRIM, AJUBA, AK5, AKAP12, ALDH1A3, ALOXE3, AMHR2, AMOTL2, AMPD3, ANKFY1, ANKRD1, ANKRD20A2P, ANKRD26, ANKRD29, ANKRD36, ANKRD37, ANKRD7, ANO1, ANP32A, ANP32CP, ANPEP, ANTXR1, ANXA10, ANXA3, AOX1, AP1S2, AP4S1, APLN, APRG1, ARC, ARHGAP22, ARHGAP29, ARHGAP5-AS1, ARHGEF15, ARHGEF2, ARHGEF4, ARID5A, ARL17A, ARL17B, ARMCX1, ARR3, ARSI, ASAP1-IT1, ASB1, ASB2, ASIC2, ATF5, ATG13, ATG2A, ATP2A2, ATP6V0D2, ATXN2L, ATXN7L1, AVIL, AVPI1, AXL, B3GNT5, B4GALT6, BAIAP2, BATF2, BCAP29, BCAR3, BCAT1, BCS1L, BEND3, BEST3, BEX4, BHLHE41, BIRC7, BLID, BMAL2, BMERB1, BNC1, BOP1, BORCS8, BRI3, BRIX1, BRWD1, BTBD7, C11orf68, C11orf86, C16orf86, C18orf54, C19orf25, C1orf21, C1orf54, C2CD2, C4BPB, C7, C9orf72, CABLES1, CACNB1, CACNG7, CACNG8, CAPN15, CASC2, CASQ1, CATSPER1, CATSPERQ, CAV1, CAV3, CAVIN1, CAVIN3, CCBE1, CCDC138, CCDC150, CCDC30, CCDC85B, CCDC86, CCK, CCN1, CCN3, CCNF, CCNO, CD163L1, CD22, CD274, CD300LG, CD55, CD68, CD86, CDA, CDC20, CDC25A, CDCA2, CDCP1, CDH4, CEBPB, CEMIP, CENATAC (PMID 25895662)
- CENPV, CEP43, CETN4P, CFAP251, CFAP263, CGAS, CHML, CHRNA10, CHST11, CHST2, CIART, CIBAR1, CITED4, CKLF, CLCN7, CLDN1, CLDN12, CLDN14, CLEC4C, CLIC4, CLK1, CLMP, CLN6, CNGA4, CNOT4, CNTNAP3B, CNTNAP5, COA7, COL13A1, COL16A1, COL17A1, CORO1A, CORO1C, CORO2B, COTL1, COXFA4L3, CPA4, CPB1, CPLANE2, CREB3L3, CRH, CRHR2, CRLF3, CRYAB, CRYBB2, CRYBB3, CSF2RA, CSKMT, CSRP1, CTNNAL1, CTPS1, CTRL, CTSL, CXCL5, CYP26A1, CYRIA, CYTH4, CYTOR, DAW1, DBF4B, DCAF13, DCK, DCLK1, DCT, DDIAS, DDX10, DDX11L2, DDX6, DDX60L, DEDD2, DENND3, DEPP1, DGCR8, DHRS9, DIDO1, DISP2, DKC1, DLK1, DLL3, DLX1, DMRT1, DNAJC2, DNAJC30, DNHD1, DOCK2, DOCK5, DPH3P1, DPY19L2P2, DRICH1, DSCC1, DUSP16, DUSP2, DUSP5, DUSP7, DVL1, DYNC1H1, DYSF, EBNA1BP2, ECM1, ECM2, EEF1AKMT2, EEF2KMT, EEPD1, EFEMP1, EFHD2, EFNA3, EFR3B, EGFR, EHD1, EHMT1, EIF5, EIF6, ELOA, EME2, EMG1, EMP1, EMP3, ENC1, ENO2, ENTR1, ENTREP1, EPAS1, EPB41L2, EPCIP, EPHA2, ERCC6L, EREG, EVA1A, EVI2A, EWSR1, EXOSC3, EXOSC6, EZR, FA2H, FABP5, FAM106A, FAM131A, FAM222A, FAM24B, FAM25A, FAM27E3, FAM86B2, FAM86B3P, FANCA, FANCD2, FBXL16, FBXO27, FBXW10B, FCMR, FEM1A (PMID 25895662)
- FERMT1, FGF1, FGF17, FGFBP3, FICD, FJX1, FLCN, FLT3LG, FMN2, FMNL2, FNDC3A, FNDC8, FOSL1, FOSL2, FOXF2, FOXO1, FRMD4A, FRMD5, FRMD6, FRMD8, FUT1, FYB1, GABPB1, GABRA5, GADD45A, GALE, GALNT13, GALNT9, GAR1, GARNL3, GATA5, GATAD2A, GCH1, GCOM1, GFER, GFOD1, GGA1, GH2, GHRLOS, GJB3, GJC3, GKN1, GKN2, GLMP, GLRX3, GMFG, GNB3, GNGT2, GNPDA1, GOLGA6L6, GOLGA6L9, GOLT1A, GPATCH4, GPR135, GPR137B, GPRASP1, GPRC5A, GRB10, GREB1, GRIN3A, GSG1, GTF3C4, GTPBP3, H3-4, HAS3, HAVCR2, HBEGF, HCAR2, HCAR3, HECTD4, HERC4, HGH1, HIPK4, HIVEP2, HK1, HM13, HMBOX1, HMGA1, HMGA2, HNRNPH3, HOXA2, HPDL, HRAS, HRK, HS1BP3, HSD17B14, HSF2BP, HSPA12B, HSPA1A, HSPB8, HSPBAP1, HTR7, HTR7P1, HUS1B, HYCC1, HYI, ICMT-DT, IDI2-AS1, IER3, IFFO1, IFI44, IFRD1, IFT56, IGDCC4, IGFBP1, IL10RA, IL16, IL38, IL21R, IL32, ILKAP, IMP4, IMPG2, INA, INF2, ING5, INHBA, INPP1, IPO4, IQCE, IRAK1, ISG15, ITGA2, ITGA3, ITGA5, ITGAM, ITGAX, ITGB1BP1, ITGB1BP2, ITGB3, ITGBL1, ITPRIP, JAG2, JMY, JPH2, KCNAB2, KCNB1, KCNC1, KCNE5, KCNG3, KCNJ13, KCNMA1, KCTD13, KDM1B, KDM6B, KDSR, KIAA0319L, KIAA1549L, KIF1B, KIRREL3 (PMID 25895662)
- KLF11, KLF6, KLHDC7B, KLHL21, KLHL35, KRT15, KRT19, KRT34, KRT80, KRTAP1-5, KRTAP2-3, L1CAM, LAMA3, LAMC2, LAT, LATS1, LAYN, LCE1A, LCE3D, LCP1, LDLRAD3, LETM1, LETM2, LHFPL1, LHFPL6, LHX4, LIF, LINC00115, LINC00265, LINC00304, LINC00312, LINC00334, LINC00470, LINC00472, LINC00597, LINC00665, LINC01554, LINGO1, LIPG, LONRF3, LOXL2, LOXL3, LRCH1, LRCOL1, LRFN5, LRIF1, LRRC2, LRRC71, LRRN3, LUZP1, LY6K, LY96, LYAR, M6PR, MACF1, MAFF, MAGEB2, MAGEL2, MAP1B, MAP1LC3B, MAP2K3, MAP3K10, MAP3K14, MAP6D1, MAP7D3, MAPK13, MAPK6, MAPK8IP2, MARCHF3, MARCHF4, MARCO, MARS2, MAX, MC5R, MCFD2, MCOLN3, MCTP1, MEAK7, MED10, MED8, MEGF6, METRNL, METTL1, METTL21A, MICB, MILR1, MINDY4, MIR137HG, MIR1915HG, MIX23, MLKL, MMP1, MMP10, MMP25, MN1, MOB3B, MOB3C, MOK, MOSPD1, MPHOSPH6, MPP1, MPP3, MPP4, MPV17L, MRGPRE, MROH1, MROH6, MRPL1, MRPL12, MRPS30, MSANTD2, MSMO1, MT1L, MTHFD2, MVB12B, MVD, MYADM, MYBBP1A, MYBL1, MYC, MYEOV, MYH3, MYL9, MYOF, MYPN, MZT2A, NABP1, NACC2, ASPNAT, NAV3, MT-ND6, NDUFAF4, NEDD4, NEIL2, NEIL3, NEK6, NEK7, NEU1, NEXN, NEXN-AS1, NF2, NFKB2, NFKBIA, NFKBIE, NFKBIZ, NIBAN1, NID2, NIFK, NLE1, NMD3 (PMID 25895662)
- NMT2, NOC2L, NOC3L, NOL10, NOL9, NOLC1, NOP56, NOP58, NPAS2, NPC1, NPHS1, NPHS2, NPIPB5, NPM1, NPM3, NPPB, NPR1, NPR3, NPTXR, NPY, NR1D1, NR1D2, NR2E1, NRG1, NRIP2, NRIP3, NSUN2, NTN4, NTSR1, NUDT9P1, NUTM2D, NXNL1, NYAP1, OASL, OBSCN, ODC1, OGA, OGFRL1, OLFML1, OR10A2, OR10A5, OR10C1, OR1F1, OR4X2, OR52K2, ORC6, ORM1, OSBP2, OSMR, OSR1, OTUB2, OXCT1, P2RX5, P2RY10, P2RY2, PA2G4, PABPC1L, PACRGL, PADI2, PADI3, PALD1, PALM2AKAP2, PAPLN, PAXX, PCDH1, PCDH19, PCDHB6, PCGF6, PCLO, PDCD5, PDE2A, PDSS1, PDZRN4, PEA15, PEAR1, PER3, PFAS, PFDN2, PFKFB2, PFKFB3, PFKP, PGAM5, PGM5-AS1, PGPEP1L, PHF1, PHF10, PHF19, PHF20L1, PHF21B, PHF5A, PHF8, PHLDA2, PHLDB2, PHYHD1, PI3, PIGW, PIM3, PINX1, PKD1L2, PKIB, PLA2G4C, PLA2G5, PLAAT5, PLAG1, PLAT, PLAU, PLAUR, PLCG2, PLCH2, PLD6, PLEK2, PLEKHG4, PLEKHG5, PLEKHH1, PLEKHO2, PLIN3, PMP22, PNMA5, PNO1, PNPT1, POC5, PODXL, POLR1B, POLR1C, POLR1G, POLR3F, POLR3G, POLR3H, POLR3K, POM121L8P, POM121L9P, POP1, POU5F1, PPAN, PPARG, PPARGC1B, PPAT, PPHLN1, PPID, PPIF, PPM1F, PPP1R15A, PPP6R1, PPRC1, PRDM13, PRECSIT, PRIM1, PRKAG2, PRKAR1B, PRKCE (PMID 25895662)
- PROSER2, PROSER3, PRPH, PRR22, PRRT2, PRRX2, PRSS12, PRSS22, PSCA, PSG1, PSG8, PSMB9, PSMC3IP, PSMD12, PSMG3, PTAFR, PTGER1, PTGES, PTGIR, PTGS1, PTK6, PTPRH, PTPRR, PTTG1IP, PTX3, PUM3, PUS1, PUSL1, PXDC1, PXN, RAB27B, RAB29, RAB35, RAB39B, RAB3B, RAB3IL1, RAB42, RAB9A, RAB9BP1, RABEPK, RABGAP1, RACGAP1P1, RAD18, RAI14, RANBP1, RASEF, RBCK1, RBFA, RBL1, RBM12B-AS1, RBM14, RBM8A, RBP5, RCSD1, RDH8, RFTN2, RGS11, RGS2, RGS20, RGS3, RHCG, RHOF, RHOXF1, RILP, RIMKLB, RND3, RNF182, RNF19B, ROCK1, ROR1, RP9, RPA4, RPF2, RPL22L1, RPL23AP32, RPL27A, RPP40, RPRML, RPS6KA4, RPS6KA5, RPS6KL1, RRAGC, RRAGD, RRM2, RRP1, RRP12, RRP15, RRP9, RRS1, DDI2, RTN4R, RUNX1, RUNX2, SAA1, SAGE1, SAMD4A, SAT1, SBDS, SCG3, SDE2, SDR16C5, SEC23B, SEMA4A, SEMA7A, SERP2, SERPINB7, SERPINB8, SERPINE1, SERPINE2, SESN2, SETD6, SEZ6, SF1, SFRP1, SFTPA1, SGK1, SGO1, SH2B3, MNMIP1, SH3TC2, SIX2, SKIDA1, SLAMF7, SLC14A2, SLC16A6, SLC20A1, SLC22A10, SLC22A4, SLC24A4, SLC25A22, SLC25A33, SLC25A45, SLC31A2, SLC35G2, SLC38A1, SLC38A2, SLC38A7, SLC39A10, SLC39A14, SLC39A2, SLC3A2, SLC5A12, SLC5A6, SLC66A1LP, SLC6A15, SLC6A6, SLC6A9, SLC7A5, SLC7A6, SLC7A9 (PMID 25895662)
- SLCO4A1, SLCO4C1, SMARCA4, SMG1, SMOX, SNAI3, SNAPC4, SNCA, SND1-IT1, SNHG1, SNHG10, SNHG15, SNHG17, SNHG20, SNHG7, SNX8, SOAT2, SOCS2, SOX3, SOX8, SP140L, SPAG9, SPANXA1, SPATC1L, SPIB, SPIN3, SPINK1, SPNS2, SPNS3, SPOCD1, SPP2, SRM, SSTR5, ST3GAL1, STAG3, STAMBPL1, STAT5A, STC1, STIP1, STMN3, STRIP2, STX11, SULT1C2, SUN3, SUPV3L1, SURF2, SURF6, SUSD5, SYNE1, SYNM, SYT14, SYTL3, TAF1B, TAGLN, TAGLN3, TARDBP, TAS2R14, TAS2R45, TASOR2, TBC1D7, TBX21, TCP11L2, TDRKH, TENT5B, TERT, TEX10, TEX30, TFAM, TFF2, TFPI2, TGFA, TGM2, THBD, THG1L, THSD1, TICAM1, TIMM44, TIMM50, TIMM8A, TIPARP, TIPIN, TLR4, TM4SF1, TM4SF19, TM6SF1, TMC5, TMC8, TMEM106A, TMEM150A, TMEM156, TMEM158, TMEM171, TMEM198, TMEM201, TMEM79, TMEM87A, TMEM89, TMOD4, TNC, TIPE3, TNFRSF12A, TNFRSF18, TOMM40, TOP1, TOP1P2, TPBG, TPM1, TPP1, TPRG1L, TPTE2P6, TRABD2B, TRAF3, TRDMT1, TRIB3, TRIM40, TRIM7, TRIML2, TRMT1, TRMT61A, TRNP1, TRPM6, TRPV2, TSEN2, TSPYL2, TSR1, TTC21A, TTLL12, TTLL5, TTYH2, TUBA3C, TUBA4A, TUBB4B, TUBB3, TUBB6, TUFT1, TXLNGY, TXNIP, UAP1L1, UBAP1L, UBE2D4, UBE2E1, UBE2H, UBE2M, UBE2S, UCHL5, UCK2, UGCG, UHRF1, UNC13A, UNC5D (PMID 25895662)
- UPP1, USP44, UST, UTP11, UTP4, VAMP5, VAT1, VAV1, VDR, VEGFA, VEGFC, VIPR1, VNN2, VPS18, VXN, WASF3, WBP2, WDR3, WDR43, WDR62, WDR73, WDR74, WDR90, WHRN, WLS, WNT10B, WNT11, WNT7A, WWOX, XPO4, XPOT, XYLB, ZAR1, ZBTB11-AS1, ZBTB2, ZBTB37, ZBTB7B, ZC3H12C, ZCCHC4, ZEB2, ZFAND2A, ZFC3H1, ZIC2, ZMYND11, ZMYND19, ZNF114, ZNF138, ZNF165, ZNF239, ZNF280C, ZNF283, ZNF296, ZNF326, ZNF485, ZNF486, ZNF488, ZNF492, ZNF518A, ZNF542P, ZNF544, ZNF589, ZNF594, ZFP69B, ZNF674, ZNRD2, ZNRF2P1, ZPBP, ZPR1P1 (PMID 25895662)
- A2M, AADAC, ABCA1, ABCG2, ABHD2, ABTB3, ACKR3, ACP5, ADAM8, ADAM9, AGT, AKT2, ALDH1A2, ALKAL2, ANGPTL5, ANKDD1A, ANKRD55, ANO3, ANO4, ANO5, AOC3, APCDD1L, AREG, ARHGAP20, ARHGAP25, ARHGEF25, ARIH2, ARL14, ARL5B, ARRDC4, ATF3, ATP1B1, ATP8A1, AXIN2, BATF, BBC3, BCHE, BCL2A1, BEAN1, BEND5, BIK, BIRC3, BMI1, BMPER, BMPR1B, C11orf96, C1QL3, C1S, C2CD4B, C3orf70, C6orf58, CA2, CA3, CA5B, CA8, CALCA, CALHM6, CAMP, CAMTA1, CARD9, CCDC102B, CCDC144A, CCDC144BP, CCDC144NL, CCDC3, CCDC70, CCL17, CCL2, CCL20, CCL4, CCL5, CCND2, CD1D, CD52, CD69, CD70, CD83, CDH12, CDH16, CDH22, CDKN1A, CEBPA, CFAP91, CGA, CGREF1, CKAP2L, CKM, CLDN5, CLEC3B, CNDP1, CNIH3, CNN1, CNTN3, COL21A1, COL24A1, COLEC12, CPE, CPO, CPXM2, CREB5, CRHBP, CRYBA1, CSF2, CSF3, CSGALNACT1, CSGALNACT2, CSRNP1, CTAG1A, CTTNBP2, CXCL1, CXCL10, CXCL11, CXCL2, CXCL3, CXCL8, CXorf65, CYP1A1, CYP1B1, CYP26B1, CYP3A5, CYP4X1, CYYR1, DCLK3, DDIT3, DDIT4, DDIT4L, DEFB119, DENND1B, DHDH, DHRS2, DIPK2B, DIRAS3, DLGAP1, DLL4, DLX2, DMRTA1, DNAAF11, DNAH17, DNAJA4, DNER, DOCK7, DOCK8, DOHH, DOK1, DOK5, DOK7, DUSP10, EAF1, EBI3, EFNB2 (PMID 23806026)
- EGR1, EGR2, EGR3, EGR4, ELOVL4, ELOVL7, ENDOU, ENPP6, EPDR1, EPHB1, EPHB6, EPSTI1, ERF, ESM1, ETS1, F2RL2, F3, FAM209A, FAM90A1, FAM90A7, FAP, FBLN1, FBN2, FBXL4, FGF18, FGR, FHAD1, FLRT3, FLT1, FNDC5, FNIP1, FOLR3, FOS, FOSB, FOXF1, FOXJ1, FRAS1, FSTL3, FUS, FUT3, G0S2, GAL, GALP, GDF15, GEM, GFPT2, GIMAP5, GJA4, GJA5, GJD2, GLI1, GNG2, GNG4, GNGT1, GOLGA8EP, GREM1, GUCY1A2, H1-2, H1-4, H2AC14, H2AC19, H2AC21, H2AC25, H2AC4, H2AC6, H2AC7, H2AC8, H2AJ, H2BC10, H2BC11, H2BC12, H2BC13, H2BC14, H2BC15, H2BC17, H2BC21, H2BC26, H2BC4, H2BC5, H2BC6, H2BC7, H2BC8, H2BC9, H3C10, H3C15, H3C4, H3C7, H4C16, H4C8, HAGLR, HEPH, HERC5, HES5, HEY1, HIVEP3, HMOX1, HOMER1, HOMER3, HOXA9, HOXD1, HOXD3, HP, HS3ST2, HS6ST2, HSPA6, ICAM1, ICAM4, ICAM5, IER5L, IFIT2, IGFBP2, IGSF9B, IHO1, IL11, IL13RA2, IL15, IL18, IL18R1, IL18RAP, IL1A, IL1B, IL20, IL23A, IL33, IL7R, INSIG1, INSYN1, IRF1, IRF4, IRF6, IRX2, IRX3, IRX4, ITGA8, ITLN1, ITLN2, ITM2A, JADE3, JAM2, KCNE2, KCNG1, KCNH7, KCNJ12, KCNK1, KCNN2, KCNN3, KCTD8, KDM2B, KIF26B, KITLG (PMID 23806026)
- KLF4, KREMEN2, LAMB3, LAMP1, LAT2, LCP2, LEFTY1, LIMS3, LINC00161, LINC01186, LITAF, LORICRIN, LOXL1, LPIN2, LRATD1, LRCH2, LRCH3, LRRC4C, LSMEM1, LTB, LUM, LYPD1, LYPD8, MAP3K2, MAP9, MATCAP2, MATN2, MATN4, MBNL3, MBP, MEDAG, MEGF10, MEX3C, MGAT3, MGAT4C, MICAL2, MID1, MLC1, MMP7, MOBP, MPIG6B, MRC1, MSX2, MSX2P1, MTMR4, MX1, MYH11, MYOM3, N4BP2L1, NALF1, NAP1L2, NAP1L3, NEFH, NEFM, NEURL3, NF1, NFATC1, NFATC2, NFE2, NFE4, NFIX, NFKBID, NKD2, NKX6-2, NLGN4Y, NLRC3, NPFFR2, NPPC, NPTX1, NPTX2, NR4A1, NR4A2, NR4A3, NSD2, NT5C, NTF3, NTN1, NTN5, NUAK2, NUBPL, NUDT10, NUTM1, OLFM1, OLIG3, OSM, OVOL1, OXTR, P2RY1, PACSIN3, PAG1, PAGE2, PAGE5, PCK1, PCSK6, PDE4DIP, PDZK1, PEX16, PGAP4, PIP5K1A, PIP5K1P1, PITPNM1, PITX2, PKHD1L1, PKNOX2, PLAAT1, PLCXD3, PLGLB1, PLIN2, PLPPR1, PLXDC2, POU2F2, POU4F1, PPP1R37, PRB1, PRND, PROSER2-AS1, PTCHD1, PTGS2, PTPRD, PXDN, PYGM, RAB3C, RAI2, RASGRF2, RASSF5, RASSF9, RBM24, RELB, RELN, RGN, RGS16, RHOU, RIPK4, RNF112, RNF145, RNF150, RNF6, RPP38-DT, RRAD, RSPH10B, RSPO3, RTL5, RTN4RL1, S100A3, S100A7, SAG, SAMD5, SCGN, SDHC, SELE (PMID 23806026)
- SEMA3G, SERPINB2, SERPINC1, SH2D5, SLC13A3, SLC22A1, SLC22A3, SLC2A5, SLC46A3, SLC8A3, SLITRK4, SLPI, SNHG12, SNHG28, SNORD123, SOD2, SP4, SPINK5, SPON2, SPX, SQSTM1, SSTR2, STC2, SULF1, SYMPK, SYT1, TAC1, TAF5L, TAF7, TAFA5, TAOK2, TBC1D21, TBX1, TCHH, TCIM, TDRD9, TEKT3, TESC, TEX14, TFEC, TIGD3, TLL1, TMC6, TMED9, TMEFF2, TMEM132B, TMEM200A, CDC50B, TMEM45B, TMSB4Y, TNF, TNFAIP2, TNFAIP3, TNFRSF9, TNFSF15, TNIP1, TNIP3, TP53TG3, TRAF1, TRAF3IP2, TRIM58, TRO, TSLP, TSPEAR-AS2, TUSC3, U2AF1, UBASH3A, UBD, UBE3C, UBQLN1, USP32P1, USP49, UTS2, VAT1L, VCAM1, VCAN, VIL1, VIT, WWC1, XCL1, XYLT1, ZBTB10, ZBTB6, ZDHHC11, ZDHHC13, ZFP2, ZFP36, ZIC1, ZNF143, ZNF224, ZNF365, ZNF558, ZNF682, ZNF768 (PMID 23806026)
- CAT, GSTP1, TXNRD1 (PMID 22627296)
- HSPA5 (PMID 22245057)
- IL6 (PMID 24844442)

Silicon Dioxide results in increased expression of mRNA:
- ABHD4, ABL2, ABTB2, ADCY6, ADGRE2, ADRB2, AEN, AFF1, AKAP12, AKAP17A, AKAP8, AKR1C3, ALDH8A1, ANGPTL4, ANXA2P3, ANXA6, AOC2, AOC3, AOX1, APOBEC3A, APOBEC3B, ARAP2, ARID3B, ARL14, ARL4C, ARMCX1, ARMCX2, ATG4B, BCAR3, BDKRB1, BHLHE40, BICC1, BLZF1, BTBD7, BTN2A2, BTN3A1, C11orf68, PRMT2IP, C1orf115, CA9, CACYBP, CAMTA1, CASP1, CBX6, CCDC93, CCL5, CCN1, CCN2, CCNB1, CCNE1, CCNL1, CD2BP2, CDA, CDC14B, CDC25A, CDC42EP2, CDCA8, CDIP1, CDK12, CDKN1C, CDKN3, CFB, CH25H, CHORDC1, CHST2, CKS2, CLDN1, CLDN4, CLIC2, CLIP2, CLK4, CLU, COL4A6, CORO1A, CPPED1, CRCT1, CRY2, CSF1, CSRP2, CUL3, CUTC, CXCL2, CXCR4, CYLD, CYP1A1, CYP1A2, CYP2C18, CYP4F11, DAB2, DAPP1, DCP1A, DDX52, DHRS9, DIS3, DKK1, DLC1, DNAJA1, DNAJB1, DNAJB4, DOCK4, DOCK9, DRAM1, DUSP10, DUSP3, DUSP6, DUSP8, ECT2, EDN1, EFNB2, EGOT, EHD1, ELK4, ELOB, ELOVL4, EMP1, ENC1, ENO2, EPB41L2, ERP44, ETNK1, EXOSC7, FAM111A, FAM117A, FAS, FASTKD5, FAT4, FBRS, FBXL5, FDPS, FERMT2, FGD6, FGF2, FGF5, FILIP1L, FKBP4, FNDC4, GAB1, GADD45B, GADD45G, GBP1, GLIPR1, GLS, GPATCH2, GPRASP1, GPX2, GUCY1B1, H1-2, H2AC14, H2AC18, H2AC8 (PMID 25351596)
